Ligand: Gal
Organism: Mus musculus
Protein name: Galanin peptides

Receptors in cell-cell communication lists:
1. Galr1 (Galanin receptor type 1): listed by Baccin 2020, Cain 2020, CellChatDB v2, CellTalkDB, ConnectomeDB2025, LIANA mouse consensus, NicheNet v1, OmniPath ligrecextra, Skelly 2018, Yuzwa 2016; GALANIN signalling; secreted signaling; KEGG: mmu04080; inferred from the human pair; stimulation; secreted ligand; curators' verdict: not expressed; PMID 32368008, 11481429, 11600206, 24517231, 7524088, 8617199, 9168941, 9722565, 9808667, 9880084, 9685625, 10689365, 35594396
2. Galr2 (Galanin receptor type 2): listed by Baccin 2020, Cain 2020, CellChatDB v2, CellTalkDB, ConnectomeDB2025, LIANA mouse consensus, NicheNet v1, OmniPath ligrecextra, Skelly 2018, Yuzwa 2016; GALANIN signalling; secreted signaling; KEGG: mmu04080; inferred from the human pair; stimulation; secreted ligand; curators' verdict: correct; PMID 32368008, 11600206, 24517231, 9480833, 9685625, 9722565, 9832121, 9880084, 10601261, 35594396, 35913979
3. Gpr151 (G protein-coupled receptor 151 protein): listed by Baccin 2020, Cain 2020, CellTalkDB, LIANA mouse consensus, NicheNet v1, OmniPath ligrecextra, Skelly 2018, Yuzwa 2016; predicted; secreted ligand; curators' verdict: not expressed; PMID 15111018
4. Galr3 (Galanin receptor type 3): listed by Baccin 2020, CellChatDB v2, ConnectomeDB2025, LIANA mouse consensus, NicheNet v1, OmniPath ligrecextra; GALANIN signalling; secreted signaling; KEGG: mmu04080; inferred from the human pair; stimulation; secreted ligand; curators' verdict: not expressed; PMID 9722565, 9832121, 9880084
5. Adra2a (Alpha-2A adrenergic receptor): listed by LIANA mouse consensus, NicheNet v1, OmniPath ligrecextra; predicted; PMID 32196115
6. Mtnr1a (Melatonin receptor type 1A): listed by LIANA mouse consensus, NicheNet v1, OmniPath ligrecextra; predicted; PMID 32196115
7. Grm7 (Metabotropic glutamate receptor 7): listed by LIANA mouse consensus, NicheNet v1; predicted
8. Ackr3 (Atypical chemokine receptor 3): listed by NicheNet v1; predicted
9. Adora1 (Adenosine receptor A1): listed by NicheNet v1; predicted
10. Adora3 (Adenosine receptor A3): listed by NicheNet v1; predicted
11. Adra2b (Alpha-2B adrenergic receptor): listed by NicheNet v1; predicted
12. Adra2c (Alpha-2C adrenergic receptor): listed by NicheNet v1; predicted
13. Agtr2 (Type-2 angiotensin II receptor): listed by NicheNet v1; predicted
14. Aplnr (Apelin receptor): listed by NicheNet v1; predicted
15. Bdkrb1 (B1 bradykinin receptor): listed by NicheNet v1; predicted
16. Bdkrb2 (B2 bradykinin receptor): listed by NicheNet v1; predicted
17. C3ar1 (C3a anaphylatoxin chemotactic receptor): listed by NicheNet v1; predicted
18. C5ar1 (C5a anaphylatoxin chemotactic receptor 1): listed by NicheNet v1; predicted
19. Casr (Extracellular calcium-sensing receptor): listed by NicheNet v1; predicted
20. Ccr1 (C-C chemokine receptor type 1): listed by NicheNet v1; predicted
21. Ccr10 (C-C chemokine receptor type 10): listed by NicheNet v1; predicted
22. Ccr2 (C-C chemokine receptor type 2): listed by NicheNet v1; predicted
23. Ccr3 (Probable C-C chemokine receptor type 3): listed by NicheNet v1; predicted
24. Ccr4 (C-C chemokine receptor type 4): listed by NicheNet v1; predicted
25. Ccr5 (C-C chemokine receptor type 5): listed by NicheNet v1; predicted
26. Ccr6 (C-C chemokine receptor type 6): listed by NicheNet v1; predicted
27. Ccr7 (C-C chemokine receptor type 7): listed by NicheNet v1; predicted
28. Ccr8 (C-C chemokine receptor type 8): listed by NicheNet v1; predicted
29. Ccr9 (C-C chemokine receptor type 9): listed by NicheNet v1; predicted
30. Chrm2 (Muscarinic acetylcholine receptor M2): listed by NicheNet v1; predicted
31. Chrm4 (Muscarinic acetylcholine receptor M4): listed by NicheNet v1; predicted
32. Cnr1 (Cannabinoid receptor 1): listed by NicheNet v1; predicted
33. Cnr2 (Cannabinoid receptor 2): listed by NicheNet v1; predicted
34. Cxcr1 (C-X-C chemokine receptor type 1): listed by NicheNet v1; predicted
35. Cxcr2 (C-X-C chemokine receptor type 2): listed by NicheNet v1; predicted
36. Cxcr3 (C-X-C chemokine receptor type 3): listed by NicheNet v1; predicted
37. Cxcr4 (C-X-C chemokine receptor type 4): listed by NicheNet v1; predicted
38. Cxcr5 (C-X-C chemokine receptor type 5): listed by NicheNet v1; predicted
39. Cxcr6 (C-X-C chemokine receptor type 6): listed by NicheNet v1; predicted
40. Drd2 (Dopamine receptor D2): listed by NicheNet v1; predicted
41. Drd3 (Dopamine receptor D3): listed by NicheNet v1; predicted
42. Drd4 (Dopamine receptor D4): listed by NicheNet v1; predicted
43. Fpr1 (N-formyl peptide receptor 1): listed by NicheNet v1; predicted
44. Fpr2 (Formyl peptide receptor 2): listed by NicheNet v1; predicted
45. G5E8D5: listed by OmniPath ligrecextra; PMID 32196115
46. Gabbr1 (Gamma-aminobutyric acid type B receptor subunit 1): listed by NicheNet v1; predicted
47. Gabbr2 (Gamma-aminobutyric acid type B receptor subunit 2): listed by NicheNet v1; predicted
48. Gper1 (G protein-coupled estrogen receptor 1): listed by NicheNet v1; predicted
49. Gpr17 (Uracil nucleotide/cysteinyl leukotriene receptor): listed by NicheNet v1; predicted
50. Gpr18 (N-arachidonyl glycine receptor): listed by NicheNet v1; predicted
51. Gpr55 (G protein-coupled receptor 55): listed by NicheNet v1; predicted
52. Grm2 (Metabotropic glutamate receptor 2): listed by NicheNet v1; predicted
53. Grm3 (Metabotropic glutamate receptor 3): listed by NicheNet v1; predicted
54. Grm4 (Metabotropic glutamate receptor 4): listed by NicheNet v1; predicted
55. Grm6 (Metabotropic glutamate receptor 6): listed by NicheNet v1; predicted
56. Grm8 (Metabotropic glutamate receptor 8): listed by NicheNet v1; predicted
57. Hcar1 (Hydroxycarboxylic acid receptor 1): listed by NicheNet v1; predicted
58. Hcar2 (Hydroxycarboxylic acid receptor 2): listed by NicheNet v1; predicted
59. Hrh3 (Histamine H3 receptor): listed by NicheNet v1; predicted
60. Hrh4 (Histamine H4 receptor): listed by NicheNet v1; predicted
61. Htr1a (5-hydroxytryptamine receptor 1A): listed by NicheNet v1; predicted
62. Htr1b (5-hydroxytryptamine receptor 1B): listed by NicheNet v1; predicted
63. Htr1d (5-hydroxytryptamine receptor 1D): listed by NicheNet v1; predicted
64. Htr1f (5-hydroxytryptamine receptor 1F): listed by NicheNet v1; predicted
65. Htr5a (5-hydroxytryptamine receptor 5A): listed by NicheNet v1; predicted
66. Lpar1 (Lysophosphatidic acid receptor 1): listed by NicheNet v1; predicted
67. Lpar2 (Lysophosphatidic acid receptor 2): listed by NicheNet v1; predicted
68. Lpar3 (Lysophosphatidic acid receptor 3): listed by NicheNet v1; predicted
69. Lpar5 (Lysophosphatidic acid receptor 5): listed by NicheNet v1; predicted
70. Mchr1 (Melanin-concentrating hormone receptor 1): listed by NicheNet v1; predicted
71. Mtnr1b (Melatonin receptor type 1B): listed by NicheNet v1; predicted
72. Nmur1 (Neuromedin-U receptor 1): listed by NicheNet v1; predicted
73. Nmur2 (Neuromedin-U receptor 2): listed by NicheNet v1; predicted
74. Npbwr1 (Neuropeptides B/W receptor type 1): listed by NicheNet v1; predicted
75. Npy1r (Neuropeptide Y receptor type 1): listed by NicheNet v1; predicted
76. Npy2r (Neuropeptide Y receptor type 2): listed by NicheNet v1; predicted
77. Npy4r (Neuropeptide Y receptor type 4): listed by NicheNet v1; predicted
78. Npy5r (Neuropeptide Y receptor type 5): listed by NicheNet v1; predicted
79. Oprd1 (Delta-type opioid receptor): listed by NicheNet v1; predicted
80. Oprk1 (Kappa-type opioid receptor): listed by NicheNet v1; predicted
81. Oprl1 (Nociceptin receptor): listed by NicheNet v1; predicted
82. Oprm1 (Mu-type opioid receptor): listed by NicheNet v1; predicted
83. Oxgr1 (2-oxoglutarate receptor 1): listed by NicheNet v1; predicted
84. P2ry12 (P2Y purinoceptor 12): listed by NicheNet v1; predicted
85. P2ry13 (P2Y purinoceptor 13): listed by NicheNet v1; predicted
86. P2ry14 (P2Y purinoceptor 14): listed by NicheNet v1; predicted
87. P2ry4 (P2Y purinoceptor 4): listed by NicheNet v1; predicted
88. Ptgdr2 (Prostaglandin D2 receptor 2): listed by NicheNet v1; predicted
89. Ptger3 (Prostaglandin E2 receptor EP3 subtype): listed by NicheNet v1; predicted
90. Rxfp3 (Relaxin-3 receptor 1): listed by NicheNet v1; predicted
91. Rxfp4 (Relaxin-3 receptor 2): listed by NicheNet v1; predicted
92. S1pr1 (Sphingosine 1-phosphate receptor 1): listed by NicheNet v1; predicted
93. S1pr2 (Sphingosine 1-phosphate receptor 2): listed by NicheNet v1; predicted
94. S1pr3 (Sphingosine 1-phosphate receptor 3): listed by NicheNet v1; predicted
95. S1pr4 (Sphingosine 1-phosphate receptor 4): listed by NicheNet v1; predicted
96. S1pr5 (Sphingosine 1-phosphate receptor 5): listed by NicheNet v1; predicted
97. Sstr1 (Somatostatin receptor type 1): listed by NicheNet v1; predicted
98. Sstr2 (Somatostatin receptor type 2): listed by NicheNet v1; predicted
99. Sstr3 (Somatostatin receptor type 3): listed by NicheNet v1; predicted
100. Sstr4 (Somatostatin receptor type 4): listed by NicheNet v1; predicted
101. Sstr5 (Somatostatin receptor type 5): listed by NicheNet v1; predicted
102. Sucnr1 (Succinate receptor 1): listed by NicheNet v1; predicted
103. Tas2r108: listed by NicheNet v1; predicted
104. Tas2r114 (Taste receptor type 2 member 114): listed by NicheNet v1; predicted
105. Tas2r118: listed by NicheNet v1; predicted
106. Tas2r119 (Taste receptor type 2 member 119): listed by NicheNet v1; predicted
107. Tas2r120 (Taste receptor type 2 member 120): listed by NicheNet v1; predicted
108. Tas2r121: listed by NicheNet v1; predicted
109. Tas2r126: listed by NicheNet v1; predicted
110. Tas2r130: listed by NicheNet v1; predicted
111. Tas2r135 (Taste receptor type 2 member 135): listed by NicheNet v1; predicted
112. Tas2r136 (Taste receptor type 2 member 136): listed by NicheNet v1; predicted
113. Tas2r137: listed by NicheNet v1; predicted
114. Tas2r138: listed by NicheNet v1; predicted
115. Tas2r139: listed by NicheNet v1; predicted
116. Tas2r140 (Taste receptor type 2 member 140): listed by NicheNet v1; predicted
117. Tas2r144: listed by NicheNet v1; predicted